IL34 (interleukin 34)
Signalling relations curated in SPIKE. Organism: Homo sapiens.

Interacts with: ATXN1 (Y2H) [PMID 16713569, 17145710]